Cohesive model of lipidation in the TME
Protein lipidation in the tumor microenvironment: enzymology, signaling pathways, and therapeutics. Mengke Xu, et al. Mol Cancer. 2025;24(NA). PMC12057185, F7

Cohesive model of lipidation in the TME. 1. TCR Signaling: N-myristoylation and S-palmitoylation regulate T-cell receptor (TCR) signaling by ensuring membrane localization and activation of Lck and Fyn in CD4⁺ T cells. Upon TCR activation, CD4⁺ T cells release cytokines such as IFN-γ and TNF-α, modulating immune responses and shaping the TME. 2. BCR Signaling: In B cells, N-myristoylation and S-palmitoylation ensuring the proper membrane anchoring of Lyn and HGAL. Following BCR activation, B cells facilitate antigen presentation via major histocompatibility complex class II (MHC II) through human leukocyte antigen HLA-DM/HLA-DO, enhancing CD4⁺ T-cell activation and adaptive immunity. 3. PD- 1/PD-L1: S-palmitoylation stabilizes PD-L1 and PD- 1, preventing their lysosomal degradation. This prolongs PD- 1/PD-L1 interactions, thereby inhibiting TCR activation, reducing T-cell cytotoxicity, and allowing tumors to evade immune surveillance. 4. IFN-γ Signaling: S-palmitoylation of interferon gamma receptor 1 (IFNGR1)serves as a lysosomal sorting signal, reducing IFN-γ responsiveness and impairing MHC-I upregulation, which dampens CD8⁺ T-cell activation. Additionally, excessive lactate production by tumor cells acidifies the TME, lowering pH, suppressing NFAT, and reducing IFN-γ secretion, further contributing to immune evasion. 5. Lactate Metabolism: S-palmitoylation of lactate dehydrogenase A (LDHA) enhances glycolytic flux, increasing lactate accumulation in the TME. Lactate acidifies the TME, suppressing NFAT,thereby impairing T-cell function. Cancer-associated fibroblasts (CAFs) and tumor endothelial cells uptake lactate via monocarboxylate transporter 1 (MCT1) and utilize it as an energy source, and activate the NF-κB/HGF signaling and NF-κB/IL- 8 pathway, respectively. while glycolytic tumor cells and CAFs export lactate via MCT4, forming a metabolic symbiosis. Lactate also stabilizes HIF- 1α, inducing VEGF production, further supporting tumor growth and vascularization. 6. TLR4 in Macrophages: Upon recognition of damage-associated molecular patterns (DAMPs), Toll-like receptor 4 (TLR4) in macrophages is activated. S-palmitoylation of MyD88 by ZDHHC6 is required for the recruitment of TLR signaling complexes, driving NF-κB activation and proinflammatory cytokine release. N-myristoylation of TRAM directs its localization to plasma membrane microdomains, where PKCε phosphorylation facilitates TRIF-mediated IFN-I signaling in response to TLR4 activation, shaping macrophage polarization within the TME. 7. NK Cell: Natural killer (NK) cells rely on S-palmitoylation to enhance receptor-ligand clustering within lipid rafts, such as NKG2D-MICA/MICB interactions, thereby optimizing tumor cell recognitionand cytotoxicity. TCR: T-cell receptor; BCR: B-cell receptor; Lck: Lymphocyte-specific protein tyrosine kinase; Fyn: Proto-oncogene tyrosine-protein kinase Fyn; Lyn: Lck/Yes-related novel protein tyrosine kinase; CD4⁺ T cells: Cluster of differentiation 4-positive T cells; NFAT: Nuclear factor of activated T cells; TNF-α: Tumor necrosis factor-alpha; IFN-γ: Interferon gamma; PD- 1: Programmed cell death protein 1; PD-L1: Programmed death-ligand 1; MHC II: Major histocompatibility complex class II; LDHA: Lactate dehydrogenase A; MCT1: Monocarboxylate transporter 1; MCT4: Monocarboxylate transporter 4; HIF- 1α: Hypoxia-inducible factor 1-alpha; VEGF: Vascular endothelial growth factor; NF-κB: Nuclear factor kappa-light-chain-enhancer of activated B cells; HGF: Hepatocyte growth factor; TLR4: Toll-like receptor 4; TRAM: TRIF-related adaptor molecule; MyD88: Myeloid differentiation primary response 88; IRF3: Interferon regulatory factor 3; DAMPs: Damage-associated molecular patterns; NK: Natural killer cells; NKG2D: Natural killer group 2D receptor; MICA/MICB: MHC class I polypeptide-related sequence A/B; PHD: Prolyl hydroxylases

Candidate Homo sapiens genes, from OCR of the figure and alias matching: CD4, LYN, RAC1, RAC2, TNF, BCR, HGF, LDHA, MICA, MICB, TLR4, IRF3
